Text mining of the figure suggests these Homo sapiens genes: TP53, TCF7L2, TCF4, SMAD3, RBL1, AR, CCND1, E2F4, NANOG, ESRRA, MYC, EZH2, FOXO4, JUN, ZNF333, CCDC17

Caption: Ingenuity Pathway Analyses (IPA) of contrast eutopic endometrium of females without vs. with endometriotic cysts (stages 0–2 vs. stages 3 and 4, see text for details). Examples of significant regulatory pathway ESR1 (A; ESR1 at central node) and causal network TCF4-CTNNB1 (B; CTNNB at central node) are shown. The top gene network identified by IPA is depicted in panel C. Prediction legend supplied below panel A from IPA.
Paper: Mild hyperandrogenemia in presence/absence of a high-fat, Western-style diet alters secretory phase endometrial transcriptome in nonhuman primates. Cecily V. Bishop, et al. F S Sci. ;1(2):172-182. PMC7861567, F5
Pathway figure: Mild hyperandrogenemia in presence/absence of a high-fat, Western-style diet alters secretory phase endometrial transcriptome in nonhuman primates
